beta-muricholoyl-CoA (cpd37743) in ModelSEED biochemistry

formula C45H70N7O20P3S, charge -4; SMILES C[C@H](CCC(=O)SCCNC(=O)CCNC(=O)[C@H](O)C(C)(C)COP(=O)([O-])OP(=O)([O-])OC[C@H]1O[C@@H](n2cnc3c(N)ncnc32)[C@H](O)[C@@H]1OP(=O)([O-])[O-])[C@H]1CC[C@H]2[C@@H]3[C@@H](O)[C@@H](O)[C@@H]4C[C@H](O)CC[C@]4(C)[C@H]3CC[C@]12C; InChIKey GGOBJYLDOQWHDT-TWQBTYDKSA-J

Synonyms: beta-muricholoyl-coenzyme A(4-)

ChEBI 137668

Formed in:
- beta-Muricholate + lithocholoyl-CoA <=> Lithocholate + beta-muricholoyl-CoA (rxn53565)
- Deoxycholoyl-CoA + beta-Muricholate <=> Deoxycholate + beta-muricholoyl-CoA (rxn53566)
- beta-Muricholate + allodeoxycholoyl-CoA <=> Allodeoxycholate + beta-muricholoyl-CoA (rxn53567)